MNXR154973: Transport of Decanoyl Carnitine into Extra Cellular Space

Reaction: O-decanoyl-(R)-carnitine [side 1] = O-decanoyl-(R)-carnitine [side 2]
Mass and charge balanced. Transport between compartments.
Compounds:
- O-decanoyl-(R)-carnitine (MNXM1103533; chebi:28717), C17H33NO4, charge 0, SMILES CCCCCCCCCC(=O)O[C@H](CC(=O)[O-])C[N+](C)(C)C

The same reaction in each source database:
- BiGG C10CRNe (Transport of Decanoyl Carnitine into Extra Cellular Space): Decanoyl Carnitine [extracellular] = Decanoyl Carnitine [cytosol]
- BiGG EX_c10crn_e (Exchange of Decanoyl Carnitine): Decanoyl Carnitine [model boundary] = Decanoyl Carnitine [extracellular]
- VMH C10CRNe: decanoyl carnitine [cytosol] => decanoyl carnitine [extracellular]
- VMH C10CRNtr: decanoyl carnitine [extracellular] => decanoyl carnitine [cytosol]
